# Tetradecanoic acid
KEGG compound C06424
Also called: Tetradecanoate; Myristic acid

Properties:
- Formula: C14H28O2
- Exact mass: 228.2089
- Mol weight: 228.37

Reactions:
- Tetradecanoyl-[acp] + H2O <=> Acyl-carrier protein + Tetradecanoic acid (R08159, EC 3.1.2.14)

Pathways:
- Fatty acid biosynthesis (map00061)
- Metabolic pathways (map01100)

Classification:
- Compounds with biological roles > Lipids > Fatty acids > Saturated fatty acids
- Lipids > FA  Fatty acyls > FA01 Fatty Acids and Conjugates > FA0101 Straight chain fatty acids
- Phytochemical compounds > Fatty acids related compounds > Fatty acids > Saturated fatty acids

Cross-references:
- CAS: 544-63-8
- PubChem: 8659
- ChEBI: 28875 30807
- LIPIDMAPS: LMFA01010014
- KNApSAcK: C00001228
- PDB-CCD: MYR[PDBj]
- J-GLOBAL: J4.411C
